Organism: Homo sapiens

Subunits:
Actin-like protein 6A (ACTL6A, UniProt O96019). Involved in transcriptional activation and repression of select genes by chromatin remodeling (alteration of DNA-nucleosome topology). Required for maximal ATPase activity of SMARCA4/BRG1/BAF190A and for association of the SMARCA4/BRG1/BAF190A containing remodeling complex BAF with chromatin/nuclear matrix. Belongs to the neural progenitors-specific chromatin remodeling complex (npBAF complex) and is required for the proliferation of neural progenitors. During neural development a switch from a stem/progenitor to a post-mitotic chromatin remodeling mechanism occurs as neurons exit the cell cycle and become committed to their adult state. The transition from proliferating neural stem/progenitor cells to post-mitotic neurons requires a switch in subunit composition of the npBAF and nBAF complexes. As neural progenitors exit mitosis and differentiate into neurons, npBAF complexes which contain ACTL6A/BAF53A and PHF10/BAF45A, are exchanged for homologous alternative ACTL6B/BAF53B and DPF1/BAF45B or DPF3/BAF45C subunits in neuron-specific complexes (nBAF). The npBAF complex is essential for the self-renewal/proliferative capacity of the multipotent neural stem cells. The nBAF complex along with CREST plays a role regulating the activity of genes essential for dendrite growth (By similarity). Component of the NuA4 histone acetyltransferase (HAT) complex which is involved in transcriptional activation of select genes principally by acetylation of nucleosomal histones H4 and H2A. This modification may both alter nucleosome - DNA interactions and promote interaction of the modified histones with other proteins which positively regulate transcription. This complex may be required for the activation of transcriptional programs associated with oncogene and proto-oncogene mediated growth induction, tumor suppressor mediated growth arrest and replicative senescence, apoptosis, and DNA repair. NuA4 may also play a direct role in DNA repair when recruited to sites of DNA damage. Putative core component of the chromatin remodeling INO80 complex which is involved in transcriptional regulation, DNA replication and probably DNA repair.
SWI/SNF-related matrix-associated actin-dependent regulator of chromatin subfamily B member 1 (SMARCB1, UniProt Q12824). Core component of the BAF (hSWI/SNF) complex. This ATP-dependent chromatin-remodeling complex plays important roles in cell proliferation and differentiation, in cellular antiviral activities and inhibition of tumor formation. The BAF complex is able to create a stable, altered form of chromatin that constrains fewer negative supercoils than normal. This change in supercoiling would be due to the conversion of up to one-half of the nucleosomes on polynucleosomal arrays into asymmetric structures, termed altosomes, each composed of 2 histones octamers. Stimulates in vitro the remodeling activity of SMARCA4/BRG1/BAF190A. Involved in activation of CSF1 promoter. Belongs to the neural progenitors-specific chromatin remodeling complex (npBAF complex) and the neuron-specific chromatin remodeling complex (nBAF complex). During neural development a switch from a stem/progenitor to a post-mitotic chromatin remodeling mechanism occurs as neurons exit the cell cycle and become committed to their adult state. The transition from proliferating neural stem/progenitor cells to post-mitotic neurons requires a switch in subunit composition of the npBAF and nBAF complexes. As neural progenitors exit mitosis and differentiate into neurons, npBAF complexes which contain ACTL6A/BAF53A and PHF10/BAF45A, are exchanged for homologous alternative ACTL6B/BAF53B and DPF1/BAF45B or DPF3/BAF45C subunits in neuron-specific complexes (nBAF). The npBAF complex is essential for the self-renewal/proliferative capacity of the multipotent neural stem cells. The nBAF complex along with CREST plays a role regulating the activity of genes essential for dendrite growth (By similarity). Plays a key role in cell-cycle control and causes cell cycle arrest in G0/G1.
SWI/SNF complex subunit SMARCC1 (SMARCC1, UniProt Q92922). Involved in transcriptional activation and repression of select genes by chromatin remodeling (alteration of DNA-nucleosome topology). May stimulate the ATPase activity of the catalytic subunit of the complex. Belongs to the neural progenitors-specific chromatin remodeling complex (npBAF complex) and the neuron-specific chromatin remodeling complex (nBAF complex). During neural development a switch from a stem/progenitor to a post-mitotic chromatin remodeling mechanism occurs as neurons exit the cell cycle and become committed to their adult state. The transition from proliferating neural stem/progenitor cells to post-mitotic neurons requires a switch in subunit composition of the npBAF and nBAF complexes. As neural progenitors exit mitosis and differentiate into neurons, npBAF complexes which contain ACTL6A/BAF53A and PHF10/BAF45A, are exchanged for homologous alternative ACTL6B/BAF53B and DPF1/BAF45B or DPF3/BAF45C subunits in neuron-specific complexes (nBAF). The npBAF complex is essential for the self-renewal/proliferative capacity of the multipotent neural stem cells. The nBAF complex along with CREST plays a role regulating the activity of genes essential for dendrite growth (By similarity).
SWI/SNF complex subunit SMARCC2 (SMARCC2, UniProt Q8TAQ2). Involved in transcriptional activation and repression of select genes by chromatin remodeling (alteration of DNA-nucleosome topology). Can stimulate the ATPase activity of the catalytic subunit of these complexes. May be required for CoREST dependent repression of neuronal specific gene promoters in non-neuronal cells. Belongs to the neural progenitors-specific chromatin remodeling complex (npBAF complex) and the neuron-specific chromatin remodeling complex (nBAF complex). During neural development a switch from a stem/progenitor to a post-mitotic chromatin remodeling mechanism occurs as neurons exit the cell cycle and become committed to their adult state. The transition from proliferating neural stem/progenitor cells to post-mitotic neurons requires a switch in subunit composition of the npBAF and nBAF complexes. As neural progenitors exit mitosis and differentiate into neurons, npBAF complexes which contain ACTL6A/BAF53A and PHF10/BAF45A, are exchanged for homologous alternative ACTL6B/BAF53B and DPF1/BAF45B or DPF3/BAF45C subunits in neuron-specific complexes (nBAF). The npBAF complex is essential for the self-renewal/proliferative capacity of the multipotent neural stem cells. The nBAF complex along with CREST plays a role regulating the activity of genes essential for dendrite growth (By similarity).

Enzyme or complex: Brg1-based SWI/SNF chromatin remodeling complex